Pathway: L-valine biosynthesis
Organism: Helicobacter acinonychis (strain Sheeba)

Class: Amino-acid biosynthesis

Sub-pathway: L-valine from pyruvate
Step 2 of 4: Ketol-acid reductoisomerase (NADP(+)), gene ilvC (Hac_0990), UniProt Q17X66, EC 1.1.1.86
  (2R)-2,3-dihydroxy-3-methylbutanoate + NADP(+) = (2S)-2-acetolactate + NADPH + H(+) [RHEA:22068]
  (2R,3R)-2,3-dihydroxy-3-methylpentanoate + NADP(+) = (S)-2-ethyl-2-hydroxy-3-oxobutanoate + NADPH + H(+) [RHEA:13493]
  Cofactors: Mg(2+)
  Evidence for the pathway: by sequence model
